Iodopyracet I 125 (USAN)
KEGG drug D04571

Properties
* Formula: C7H5I2NO3. C4H11NO2
* Exact mass: 505.9152
* Mol weight: 510.0641

Efficacy
* Diagnostic aid, Radioactive agent

Interactions
* DDI search

Classification
* Anatomical Therapeutic Chemical (ATC) classification > V VARIOUS > V08 CONTRAST MEDIA > V08A X-RAY CONTRAST MEDIA, IODINATED > V08AA Watersoluble, nephrotropic, high osmolar X-ray contrast media > V08AA10 Diodone

Comment
* Iodopyracet is called Diodone in INN.
* ATC code: V08AA10
* Chemical structure group: DG01178

Cross-references
* PubChem: 47206415
* LigandBox: D04571
